A lipid-related gene of Homo sapiens (LIPID MAPS Proteome Database).

EC Number: 2.3.1.199
Biophysicochemical Properties: Kinetic parameters: KM=2.6 uM for C18:3(n-3)-CoA ; KM=11.7 uM for malonyl-CoA ; Vmax=0.33 pmol/min/ug enzyme toward C18:3(n-3)-CoA ; Vmax=0.31 pmol/min/ug enzyme toward malonyl-CoA ;
Catalytic Activity: A very-long-chain acyl-CoA + malonyl-CoA = CoA + a very-long-chain 3-oxoacyl-CoA + CO(2).
Function: Condensing enzyme that catalyzes the synthesis of saturated and polyunsaturated very long chain fatty acids. Highest activity toward C18 acyl-CoAs, especially C18:3(n-3) acyl-CoAs and C18:3(n-6)-CoAs. Also active toward C20:4-, C18:0-, C18:1-, C18:2- and C16:0-CoAs, and weakly toward C20:0-CoA. Little or no activity toward C22:0-, C24:0-, or C26:0-CoAs. {ECO
Similarity: Belongs to the ELO family.
Subcellular Location: Endoplasmic reticulum membrane ; Multi-pass membrane protein .
Tissue Specificity: Expressed in most tissues except heart and skeletal muscle.
KEGG pathways: Fatty acid elongation
Reactome pathways: Fatty Acyl-CoA Biosynthesis; Synthesis of very long-chain fatty acyl-CoAs
GO function: transferase activity (IEA)
GO process: cellular lipid metabolic process (TAS); fatty acid elongation, polyunsaturated fatty acid (IDA); fatty acid elongation, saturated fatty acid (IDA); long-chain fatty-acyl-CoA biosynthetic process (TAS); small molecule metabolic process (TAS); triglyceride biosynthetic process (TAS); very long-chain fatty acid biosynthetic process (IDA)
GO component: endoplasmic reticulum (IDA); endoplasmic reticulum membrane (TAS); integral component of membrane (IEA)
Domains: ELO family

Together, these records describe ELOVL7, ELOVL fatty acid elongase 7 (Homo sapiens).